Curated chemical-gene interactions, Comparative Toxicogenomics Database
Organism: Mus musculus

Interactions in context:
- the compound inhibits the reaction [Fluorides results in increased expression of IFNG mRNA] (PMID 37269894)
- the compound inhibits the reaction [Fluorides results in increased expression of IKBKB mRNA] (PMID 37269894)
- the compound inhibits the reaction [Fluorides results in increased expression of IKBKB protein] (PMID 37269894)
- the compound inhibits the reaction [Fluorides results in increased expression of IL6 mRNA] (PMID 37269894)
- the compound inhibits the reaction [Fluorides results in increased expression of MYD88 mRNA] (PMID 37269894)
- the compound inhibits the reaction [Fluorides results in increased expression of NFKBIA protein] (PMID 37269894)
- the compound inhibits the reaction [Fluorides results in increased expression of and results in increased phosphorylation of RELA protein] (PMID 37269894)
- the compound inhibits the reaction [Fluorides results in increased expression of RELA mRNA] (PMID 37269894)
- the compound inhibits the reaction [Fluorides results in increased expression of TGFB1 mRNA] (PMID 37269894)
- the compound inhibits the reaction [Fluorides results in increased expression of TLR2 mRNA] (PMID 37269894)
- the compound inhibits the reaction [Fluorides results in increased expression of TLR2 protein] (PMID 37269894)
- the compound inhibits the reaction [Fluorides results in increased expression of TLR4 mRNA] (PMID 37269894)
- the compound inhibits the reaction [Fluorides results in increased expression of TLR4 protein] (PMID 37269894)
- the compound inhibits the reaction [Fluorides results in increased expression of TNF mRNA] (PMID 37269894)

Effects on cell and tissue processes:
- [Arsenic affects fatty acid metabolic process] which results in increased abundance of the compound, in Feces (PMID 39317010)
- [Arsenic Trioxide affects short-chain fatty acid biosynthetic process] which results in decreased abundance of the compound, in Feces (PMID 36473683)

Compound: Fatty Acids, Volatile (MeSH D005232)
